Organism: Homo sapiens

Regulation collected from pathway and interaction resources:
- KLK2 (Kallikrein-2) acts on [this gene product] [HPRD, HPRD-phos, SPIKE; PMID 10209959, 9042371, 9428387, 16189514]
- ERBB2 (Receptor tyrosine-protein kinase erbB-2) acts on [this gene product] [HPRD, PhosphoPoint; PMID 10829039]
- MMP1 (Interstitial collagenase) acts on [this gene product] [HPRD, HPRD-phos; PMID 1311327]
- JUN (Transcription factor Jun) inhibits (majority of sources) or activates [this gene product] [GEREDB, NFIRegulomeDB, SIGNOR, DoRothEA confidence D; PMID 10828073, 11027208, 16303762, 16565071]
- STAT3 (Signal transducer and activator of transcription 3) induces transcription of [this gene product] [ExTRI, GEREDB, NTNU.Curated; PMID 17461989, 7619083, 8636096]
- CTNNB1 (Catenin beta-1) induces transcription of [this gene product] [TFactS; PMID 12782598]
- FOXJ1 (Forkhead box protein J1) induces transcription of [this gene product] [ExTRI, NTNU.Curated; PMID 9096351]
- MZF1 (Myeloid zinc finger 1) induces transcription of [this gene product] [ExTRI, NTNU.Curated; PMID 22246292]
- NFKB1 (Nuclear factor NF-kappa-B p105 subunit) represses transcription of [this gene product] [DoRothEA-A, NFIRegulomeDB, PAZAR, RegNetwork, TRED, TRRUST, DoRothEA confidence A; PMID 11027208]
- PPARD (Peroxisome proliferator-activated receptor delta) induces transcription of [this gene product] [ExTRI, GEREDB, NTNU.Curated; PMID 17461989]
- RELA (Transcription factor p65) represses transcription of [this gene product] [TRRUST, DoRothEA confidence D; PMID 11027208]
- Cleavage at Leu383 by KLK2 [HPRD; PMID 10209959]
- Cleavage at Ala385 by MMP1 [HPRD; PMID 1311327]
- Binding partners, no direction known: ADAMTS4 [HPRD, InnateDB; PMID 16099106]; APP [HPRD, SPIKE; PMID 10048303, 2190106, 16189514]; CTRB1 [HPRD, SPIKE; PMID 2435303, 16189514]; CTSG [HINT, HPRD, SPIKE; PMID 15131125, 33961781, 10512690, 8849841, 9698370, 16189514]; DNAJC1 [HPRD, Lit-BM-17, SPIKE; PMID 14668352]; KLK3 [HPRD, SPIKE; PMID 10759471, 11317942, 9261179, 16189514]; [this gene product] [HINT, HPRD; PMID 2016749, 29760101, 31103428, 9521649, 14668352]

Intercellular roles and location: ecm, ecm regulator, extracellular, intracellular, secreted, transmembrane

Target: SERPINA3
Identifier: P01011
Protein name: Alpha-1-antichymotrypsin